ethyl-1-(4-(2*3*3-trichloroacrylamide)phenyl)-5-(trifluoromethyl)-1H-pyrazole-4-carboxylate
organism not stated, Comparative Toxicogenomics Database, MeSH C559943

Ethyl-1-(4-(2*3*3-trichloroacrylamide)phenyl)-5-(trifluoromethyl)-1H-pyrazole-4-carboxylate results in decreased activity of protein:
- TRPC3 (PMID 27224899)
